EC 3.1.3.73: adenosylcobalamin/alpha-ribazole phosphatase

Other names: adenosylcobalamin phosphatase; alpha-ribazole phosphatase
Class: Hydrolases (EC 3.-.-.-) > Acting on ester bonds (EC 3.1.-.-) > Phosphoric monoester hydrolases (EC 3.1.3.-)
Reaction catalysed:
- adenosylcob(III)alamin 5'-phosphate + H2O = adenosylcob(III)alamin + phosphate
- alpha-ribazole 5'-phosphate + H2O = alpha-ribazole + phosphate
Rhea reactions: alpha-ribazole 5'-phosphate + H2O = alpha-ribazole + phosphate (RHEA:24456); adenosylcob(III)alamin 5'-phosphate + H2O = adenosylcob(III)alamin + phosphate (RHEA:30367)
Comments:
- This enzyme catalyzes the last step in the anaerobic (early cobalt insertion) pathway of adenosylcobalamin biosynthesis, characterized in Salmonella enterica.
- It also participates in a salvage pathway that recycles cobinamide into adenosylcobalamin.
Cofactors recorded on its proteins: Mg(2+) (1)
Pathways recorded on its proteins:
- Nucleoside biosynthesis; alpha-ribazole biosynthesis; alpha-ribazole from 5,6-dimethylbenzimidazole (4)

Swiss-Prot proteins (4 in 4 organisms):
- Escherichia coli (strain K12): cobC (P52086)
- Mycobacterium tuberculosis (strain ATCC 25618 / H37Rv): Rv2228c (P9WLH5)
- Salmonella typhi: cobC (P58652)
- Salmonella typhimurium (strain LT2 / SGSC1412 / ATCC 700720): cobC (P39701)
